proton (Homo sapiens): relations recorded in Recon X
These relations were computed from reaction records, so a cited paper may support only one of the underlying steps.

proton is produced from ATP(4-); Diphosphate [PMID 10542310, 15533045, 16300924]; GTP(4-) [PMID 12234496, 12600208]; NAD(1-); formamidopyrimidine nucleoside triphosphate [PMID 10727395]; triphosphate(5-) [PMID 14802382]; water [PMID 12234496, 12600208].
proton is used to produce formamidopyrimidine nucleoside triphosphate [PMID 10727395]; hydrogen peroxide [PMID 15677770, 15972824].
proton reacts with GTP(4-) [PMID 10727395]; NADPH(4-) [PMID 15677770, 15972824]; dioxygen [PMID 15677770, 15972824]; water [PMID 10727395].